CGK 733
Homo sapiens, Comparative Toxicogenomics Database, MeSH C512273

Interactions in context:
- CGK 733 inhibits the reaction [Doxorubicin results in increased expression of CDKN1A protein] (PMID 18347191)

Effects on cell and tissue processes:
- [Benzoates analog results in increased susceptibility to CGK 733] which results in increased negative regulation of cell population proliferation, in Myeloid Cells, Cell Line, Tumor (PMID 29472718)
